RegR regulon
Streptococcus suis 05ZYH33, RegPrecise 3

Biological process: Hyaluronate utilization
Effector: Hyaluronate oligosaccharide phosphate
Regulator family: LacI
Regulator locus tag: SSU05_1210
Regulog: RegR - Streptococcaceae
Regulator type: Transcription factor
Regulation mode: repressor
Size: 14 genes in 2 operons
Method: comparative genomics reconstruction; positions are relative to the first gene's start codon

Regulated operons:
- kduD-kduI-kdgK-kdgA. Site: TGACAAAACCGGTTTACTAT at -75 (score 5.8). Genes: kduD (SSU05_1225): 2-dehydro-3-deoxy-D-gluconate 5-dehydrogenase (EC 1.1.1.127); kduI (SSU05_1224): 5-keto-4-deoxyuronate isomerase (EC 5.3.1.17); kdgK (SSU05_1223): 2-dehydro-3-deoxygluconate kinase (EC 2.7.1.45); kdgA (SSU05_1222): 2-dehydro-3-deoxyphosphogluconate aldolase (EC 4.1.2.14).
- hylD-ugl-hylE-hylF-hylG-yajC-hyl-hyl-hyl-hyl. Site: TAGGTAAACCGGTAAAGTTA at -33 (score 4.9). Genes: hylD (SSU05_1221): PTS system, hyaluronate-oligosaccharide-specific IIA component (EC 2.7.1.69); ugl (SSU05_1220): Unsaturated glucuronyl hydrolase (EC 3.2.1.-); hylE (SSU05_1219): PTS system, hyaluronate-oligosaccharide-specific IIB component (EC 2.7.1.69); hylF (SSU05_1218): PTS system, hyaluronate-oligosaccharide-specific IIC component (EC 2.7.1.69); hylG (SSU05_1217): PTS system, hyaluronate-oligosaccharide-specific IID component (EC 2.7.1.69); yajC (SSU05_1216): Preprotein translocase subunit YajC (TC 3.A.5.1.1); hyl (SSU05_1215): Hyaluronate lyase precursor (EC 4.2.2.1); hyl (SSU05_1214): Hyaluronate lyase precursor (EC 4.2.2.1); hyl (SSU05_1213): Hyaluronate lyase precursor (EC 4.2.2.1); hyl (SSU05_1212): Hyaluronate lyase precursor (EC 4.2.2.1).
